Reaction: beta-1,4-Tetra-(N-acetyl-D-glucosamine) + H2O = beta-1,4-Tri-(N-acetyl-D-glucosaminyl)-D-glucosamine + acetate
Not balanced or not checked.
Compounds:
- beta-1,4-Tetra-(N-acetyl-D-glucosamine) (MNXM167264; sabiorkM:21197)
- H2O (WATER; mnx:WATER), H2O, charge 0, SMILES [H]O[H]
- beta-1,4-Tri-(N-acetyl-D-glucosaminyl)-D-glucosamine (MNXM167267; sabiorkM:21200)
- acetate (MNXM26; chebi:30089), C2H3O2, charge -1, SMILES CC(=O)[O-]

The same reaction in each source database:
- SABIO-RK: H2O + beta-1,4-Tetra-(N-acetyl-D-glucosamine) = Acetate + beta-1,4-Tri-(N-acetyl-D-glucosaminyl)-D-glucosamine

Names: chitin deacetylase
EC numbers: 3.5.1.41 (chitin deacetylase)
Source identifiers: SABIO-RK 7091
MetaNetX MNXR133181
